Nifurtimox
Homo sapiens, Comparative Toxicogenomics Database, MeSH D009547

Effects on cell and tissue processes:
- [sodium arsenite affects heterocycle metabolic process] which results in increased abundance of Nifurtimox, in Hep G2 Cells (PMID 38734222)
